# yjbF

Organism: Bacillus subtilis 168
Source: DBTBS 4.1

Genes
Genes Synonyms Direction Genome position Function COG ID
yjbF
+ 1229228..1230349

 

Operon evidence: Genome analysis
Reference:

Promoters

No Data

Terminator

Terminator sequence Absolute position Position from stop codon Free energy [kcal/mol] Downstream of
GCTGTGAAAGGCACAAAAGGAAAGGTTTTTCGTGTTTTTACTGCTTTTT
     >>>>>>>            <<<<<<<
1231085..1231110
736..761
-7.6
yjbF
